TLR8
Organism: Homo sapiens
Identifier: Q9NR97
Protein name: Toll-like receptor 8

Regulation collected from pathway and interaction resources:
BTK (Tyrosine-protein kinase BTK) acts on TLR8 [HINT, HPRD, InnateDB, PhosphoPoint, SPIKE; PMID 12724322, 17932028]
RNASET2 (Ribonuclease T2) acts on TLR8 [CellPhoneDB, ICELLNET; PMID 31778653]
RNF216 (E3 ubiquitin-protein ligase RNF216) inhibits TLR8 [SIGNOR; PMID 31385713]
TP53 (Cellular tumor antigen p53) induces transcription of TLR8 [ORegAnno, DoRothEA confidence D; PMID 15843459]
Binding partners, no direction known: TLR8 [DIP, HINT, IntAct; PMID 23520111, 25599397, 23155421, 25192394, 29155428, 32233366, 32407112, 32786235, 32944143, 33328334, 34272380, 35450354, 35586440, 37544422, 37583811]; UNC93B1 [HINT, InnateDB, IntAct; PMID 22164301, 33961781]

Intercellular roles and location: cell surface, extracellular, intracellular, plasma membrane transmembrane, receptor, transmembrane